Organism: Homo sapiens

Receptors in cell-cell communication lists:
1. ADAM2 (Disintegrin and metalloproteinase domain-containing protein 2): listed by Cellinker (via LIANA); most lists have ligand and receptor the other way round
2. ADAM9 (Disintegrin and metalloproteinase domain-containing protein 9): listed by Cellinker (via LIANA); most lists have ligand and receptor the other way round
3. CD151 (CD151 antigen): listed by Cellinker (via LIANA)
4. CD36 (Platelet glycoprotein 4): listed by Cellinker (via LIANA)
5. CD63 (CD63 antigen): listed by Cellinker (via LIANA)
6. CD81 (CD81 antigen): listed by Cellinker (via LIANA)
7. CD82 (CD82 antigen): listed by Cellinker (via LIANA)
8. CD9 (CD9 antigen): listed by Cellinker (via LIANA)
9. ERBB3 (Receptor tyrosine-protein kinase erbB-3): listed by Cellinker (via LIANA)

Ligand: ITGA6
Protein name: Integrin alpha-6